UNC13D: pathway-derived functional interactions
Reactome functional interaction network. Organism: Homo sapiens.

- UNC13D is functionally linked, without direction, to [same complex, shared input] RIMS1, STXBP1, SYT1, SYT2, VAMP1.